Organism: Salmonella gallinarum (strain 287/91 / NCTC 13346)

Sub-pathway: dUMP from dCTP (dUTP route)
Step 1 of 2: dCTP deaminase, gene dcd (SG2153), UniProt B5RBW2, EC 3.5.4.13
  dCTP + H2O + H(+) = dUTP + NH4(+) [RHEA:22680]
  Function: Catalyzes the deamination of dCTP to dUTP.
  Evidence for the pathway: by sequence model
Step 2 of 2: Deoxyuridine 5'-triphosphate nucleotidohydrolase, gene dut (SG3700), UniProt B5RGE7, EC 3.6.1.23
  dUTP + H2O = dUMP + diphosphate + H(+) [RHEA:10248]
  Cofactors: Mg(2+)
  Function: This enzyme is involved in nucleotide metabolism: it produces dUMP, the immediate precursor of thymidine nucleotides and it decreases the intracellular concentration of dUTP so that uracil cannot be incorporated into DNA.
  Evidence for the pathway: by sequence model

Pathway: dUMP biosynthesis (pyrimidine metabolism) in Salmonella gallinarum (strain 287/91 / NCTC 13346).
